Pathway figure: Schematic comparison of phospholipid synthesis in Escherichia coli (free living bacteria) and Chlamydia trachomatis (obligate intracellular bacteria)
Paper: Therapeutic Targets in Chlamydial Fatty Acid and Phospholipid Synthesis. Jiangwei Yao, et al. Front Microbiol. 2018;9:2291. PMC6167442, F1

Caption: Schematic comparison of phospholipid synthesis in Escherichia coli (free living bacteria) and Chlamydia trachomatis (obligate intracellular bacteria). Modified from . (A) Phospholipid synthesis pathway in E. coli. (B) Phospholipid synthesis in C. trachomatis. C. trachomatis encodes all the genes necessary for type II fatty acid (FASII) and phospholipid synthesis from acetate, glycerol-3-phosphate, serine, and isoleucine typically found in free-living bacteria. Fatty acids are made in the type II fatty acid synthesis system (FASII). Two acyltransferases (PlsE and PlsC in C. trachomatis vs. PlsB and PlsC in E. coli) make phosphatidic acid (PA). Phosphatidic acid is the precursor to the various phospholipid species, and C. trachomatis encode for the genes to synthesize phosphatidylethanolamine (PE), phosphatidylglycerol (PG), and cardiolipin (CL) like E. coli. Exogenous fatty acids are converted into acyl-CoA in E. coli. Acyl-CoA cannot be elongated by FASII, and can only be used by the acyltransferases or broken down by β-oxidation. In contrast, exogenous fatty acids are converted into acyl-ACP in C. trachomatis, which can be elongated by the FASII or used by the acyltransferases. C. trachomatis is not predicted to encode for β-oxidation genes.
